WP4853 (SBML model, repository wikipathways/SARS-CoV-2-WikiPathways)
Converted automatically from a diagram. The converter did not recognize some arrows, so a reaction below may stand for an inhibition or another kind of link.

Lipid metabolism alternations that are related to infection by corona viruses. The information comes from the Yan et al. in 2019 in the bibliography, particularly Figure 5. That paper uses the HCoV-229E virus as a model. Note that that is different from the virus that causes the 2020 pandemic SARS-CoV-2. Fig 5 is in turn taken from https://www.kegg.jp/kegg-bin/show_pathway?map00591, which is a very simplified pathway, omitting several steps The paper mentions that after virus infection many of the metabolites in his figure are increased in concentration. Interestingly, exogenous supplement of LA or AA in HCoV-229E-infected cells significantly suppressed HCoV-229E virus replication and this also happened in MERS-CoV.
[-:-] This database type is not implemented yet: Complex Portal; resource: CPX-5682 [LINE:id1bbbeedc] Invalid interaction type. [STIMULATION:id19d3ec60] Invalid interaction type. [:f71d4] Shape can not be part of reaction. Tranforming to Unknown

Compartments: "Upon HCoV-229E infection, the glycerophospholipids,  as main components of the cell membrane, were metabolized to  lysophospholipids (LysPx) and Fatty Acids (FAs) after cPLA2 enzyme  activation." [PMID:30654597] (size 1); comp_1 (size 1); HCoV-229E (size 1); default (size 1)

Species
- CoA(20:3(8Z,11Z,14Z)): symbol species_0; in comp_1; initial 0
- ACOT2: symbol species_1; in comp_1; initial 0; Ensembl ENSG00000119673. Homology Mapping from Mus musculus to Homo sapiens: Original ID = L:171210
- Omega-3/Omega-6 
FA synthesis: symbol species_2; in comp_1; initial 0
- Glycerophospholipids: symbol species_3; in comp_1; initial 0; CHEBI:37739
- oleic acid
: symbol species_4; in comp_1; initial 0
- Cytosolic Phospholipase A2
(cPLA2): symbol species_5; in comp_1; initial 0
- envelope
protein E: symbol species_6; in default; initial 0; UniProt P0DTC4 E
- ca1c3: symbol species_7; in comp_1; initial 0
- CoA(18:2(9Z,12Z)): symbol species_8; in comp_1; initial 0
- SARS-CoV-2
RNA: symbol species_9; in default; initial 0
- ce835: symbol species_10; in default; initial 0
- membrane
glycoprotein M: symbol species_11; in default; initial 0; UniProt P0DTC5
- SARS-CoV-2 and 
COVID-19 Pathway
Molecular mechanism: symbol species_12; in default; initial 0
- f1b8f: symbol species_13; in comp_1; initial 0
- ELOVL2: symbol species_14; in comp_1; initial 0; Ensembl ENSG00000197977. Homology Mapping from Mus musculus to Homo sapiens: Original ID = L:54326
- CoA(18:3(6Z,9Z,12Z)): symbol species_15; in comp_1; initial 0
- bishomo-gamma-linolenic acid: symbol species_16; in comp_1; initial 0
- surface
glycoprotein S [default]: symbol species_17; initial 0; UniProt P0DTC2 S
- gamma-linolenic acid: symbol species_18; in comp_1; initial 0
- Linoleoyl-CoA
desaturase
: symbol species_19; in comp_1; initial 0
- LysPE 16:0: symbol species_20; in comp_1; initial 0
- Arachidonic acid: symbol species_21; in comp_1; initial 0
- FADS1: symbol species_22; in comp_1; initial 0; Ensembl ENSG00000149485. Homology Mapping from Mus musculus to Homo sapiens: Original ID = L:76267
- LysoPC16:0: symbol species_23; in comp_1; initial 0
- surface
glycoprotein S [default]: symbol species_24; initial 0; UniProt P0DTC2 S
- palmitic acid: symbol species_25; in comp_1; initial 0
- nucleocapsid
protein N: symbol species_26; in default; initial 0; UniProt P0DTC9 N
- species_27: in default; initial 0
- Arachidonoyl-CoA: symbol species_28; in comp_1; initial 0. aka CoA(20:4)
- linoleic acid: symbol species_29; in comp_1; initial 0
- ELOVL5: symbol species_30; in comp_1; initial 0; Ensembl ENSG00000012660. Homology Mapping from Mus musculus to Homo sapiens: Original ID = L:68801
- trimer: symbol species_31; in default; initial 0
- FADS2: symbol species_32; in comp_1; initial 0; UniProt O95864 FADS2

Reactions
1. aa396 (biochemical reaction): CoA(20:3(8Z,11Z,14Z)) => bishomo-gamma-linolenic acid
   PMID 20923771
2. id19d3ec60: species_27 => Cytosolic Phospholipase A2
(cPLA2)
   PMID 30654597
3. id1bbbeedc: SARS-CoV-2 and 
COVID-19 Pathway
Molecular mechanism <=> species_27
4. iddd1cfda4 (biochemical reaction): Glycerophospholipids => ca1c3
5. dd433 (biochemical reaction): CoA(18:3(6Z,9Z,12Z)) => gamma-linolenic acid
   catalyst: ACOT2
   PMID 20923771
6. id8ca14613 (biochemical reaction): linoleic acid => CoA(18:2(9Z,12Z))
   catalyst: Linoleoyl-CoA
desaturase

7. d3b92 (biochemical reaction): CoA(18:3(6Z,9Z,12Z)) => CoA(20:3(8Z,11Z,14Z))
   catalyst: f1b8f
   PMID 20923771
8. id7c94a43 (biochemical reaction): CoA(18:2(9Z,12Z)) => CoA(18:3(6Z,9Z,12Z))
   catalyst: FADS2
   PMID 20923771
9. ec306 (biochemical reaction): Arachidonoyl-CoA <=> Arachidonic acid
   PMID 20923771
10. a616d (biochemical reaction): CoA(20:3(8Z,11Z,14Z)) => Arachidonoyl-CoA
   catalyst: FADS1
   PMID 20923771
11. id4fda8300 (biochemical reaction): Glycerophospholipids => linoleic acid + palmitic acid + oleic acid

   catalyst: Cytosolic Phospholipase A2
(cPLA2)
12. b7a91 (biochemical reaction): Arachidonoyl-CoA => Omega-3/Omega-6 
FA synthesis
   PMID 20923771